Reactions and enzymes of one metabolic pathway
1. UDP-N-acetyl-alpha-D-glucosamine + 3-O-[beta-D-GlcA-(1rarr3)-beta-D-Gal-(1rarr3)-beta-D-Gal-(1rarr4)-beta-D-Xyl]-[core protein] = 3-O-[alpha-D-GlcNAc-(1rarr4)-beta-D-GlcA-(1rarr3)-beta-D-Gal-(1rarr3)-beta-D-Gal-(1rarr4)-beta-D-Xyl]-[core protein] + H+ + UDP
   enzyme: glucuronosyl-galactosyl-proteoglycan 4-alpha-N-acetylglucosaminyltransferase (EC 2.4.1.223) [Homo sapiens EXTL2, EXTL3; Mus musculus Extl2, Extl3]
   note: natural substrates, protein
   ids: MetaCyc 2.4.1.223-RXN
2. UDP-N-acetyl-alpha-D-glucosamine + 3-O-[beta-D-GlcA-(1rarr3)-alpha-D-GlcNAc-(1rarr4)-beta-D-GlcA-(1rarr3)-beta-D-Gal-(1rarr3)-beta-D-Gal-(1rarr4)-beta-D-Xyl]-[core protein] = 3-O-[alpha-D-GlcNAc-(1rarr4)-beta-D-GlcA-(1rarr3)-alpha-D-GlcNAc-(1rarr4)-beta-D-GlcA-(1rarr3)-beta-D-Gal-(1rarr3)-beta-D-Gal-(1rarr4)-beta-D-Xyl]-[core protein] + UDP + H+
   enzyme: glucuronosyl-N-acetylglucosaminyl-proteoglycan 4-alpha-N-acetylglucosaminyltransferase (EC 2.4.1.224) [Homo sapiens EXT2, EXTL1; Mus musculus Ext2, Extl1]
   note: natural substrates, protein
   ids: MetaCyc 2.4.1.224-RXN
3. UDP-alpha-D-glucuronate + 3-O-[alpha-D-GlcNAc-(1rarr4)-beta-D-GlcA-(1rarr3)-beta-D-Gal-(1rarr3)-beta-D-Gal-(1rarr4)-beta-D-Xyl]-[core protein] = 3-O-[beta-D-GlcA-(1rarr3)-alpha-D-GlcNAc-(1rarr4)-beta-D-GlcA-(1rarr3)-beta-D-Gal-(1rarr3)-beta-D-Gal-(1rarr4)-beta-D-Xyl]-[core protein] + UDP + H+
   enzyme: N-acetylglucosaminyl-proteoglycan 4-beta-glucuronosyltransferase (EC 2.4.1.225) [Homo sapiens EXT1; Mus musculus Ext1]
   note: natural substrates, protein
   ids: MetaCyc 2.4.1.225-RXN
4. heparan sulfate containing alpha-D-N-sulfoglucosamine + 3'-phosphoadenylyl-sulfate = [heparan sulfate] containing alpha-D-N-sulfoglucosamine 3-O-sulfate + adenosine 3,5'-bisphosphate + H+
   enzyme: [heparan sulfate]-glucosamine 3-sulfotransferase 1 (EC 2.8.2.23) [Homo sapiens HS3ST1, HS3ST5, HS3ST6; Mus musculus Hs3st1, Hs3st5, Hs3st6, Hs3st3a1]; [heparan sulfate]-glucosamine 3-sulfotransferase 2 (EC 2.8.2.29) [Homo sapiens HS3ST2; Mus musculus Hs3st2]
   note: natural substrates, generic
   ids: MetaCyc 2.8.2.23-RXN,2.8.2.29-RXN
5. [heparan-sulfate]-containing 2-O-sulfo-alpha-L-iduronate + 3'-phosphoadenylyl-sulfate = [heparan sulfate] containing alpha-D-glucosamine 3-sulfate + adenosine 3,5'-bisphosphate + H+
   enzyme: [heparan sulfate]-glucosamine 3-sulfotransferase 3 (EC 2.8.2.30) [Homo sapiens HS3ST3A1, HS3ST3B1; Mus musculus Hs3st3b1]
   note: natural substrates, generic
   ids: MetaCyc 2.8.2.30-RXN
6. deacetylated heparosan-[core protein] + 3'-phosphoadenylyl-sulfate = heparan sulfate containing alpha-D-N-sulfoglucosamine + adenosine 3,5'-bisphosphate
   enzyme: [heparan sulfate]-glucosamine N-sulfotransferase (EC 2.8.2.8) [Homo sapiens NDST1, NDST2, NDST3, NDST4; Mus musculus Ndst1, Ndst2, Ndst3, Ndst4]
   note: natural substrates, generic, protein
   ids: MetaCyc HEPARITIN-SULFOTRANSFERASE-RXN
7. [heparosan]-containing alpha-L-iduronate + 3'-phosphoadenylyl-sulfate = [heparan-sulfate]-containing 2-O-sulfo-alpha-L-iduronate + adenosine 3,5'-bisphosphate + H+
   enzyme:  (EC 2.8.2)
   note: natural substrates, generic
   ids: MetaCyc RXN-11558
8. heparan sulfate containing alpha-D-N-sulfoglucosamine + 3'-phosphoadenylyl-sulfate = [heparan sulfate] containing 2-N,6-O-disulfo-alpha-D-glucosamine + adenosine 3,5'-bisphosphate + H+
   enzyme:  (EC 2.8.2)
   note: natural substrates, generic
   ids: MetaCyc RXN-11562
9. [heparan sulfate] containing 2-N,6-O-disulfo-alpha-D-glucosamine + 3'-phosphoadenylyl-sulfate = [heparan sulfate] containing alpha-D-N-sulfoglucosamine 3,6-O-bissulfate + adenosine 3,5'-bisphosphate + H+
   enzyme:  (EC 2.8.2)
   note: natural substrates, generic
   ids: MetaCyc RXN-11563
10. heparosan-[core protein] = [heparosan]-containing alpha-L-iduronate
   enzyme: heparosan-N-sulfate-glucuronate 5-epimerase (EC 5.1.3.17) [Homo sapiens GLCE; Mus musculus Glce]
   note: natural substrates, generic, protein
   ids: MetaCyc 5.1.3.17-RXN
11. [heparosan]-containing alpha-L-iduronate + H2O = deacetylated heparosan-[core protein] + acetate + H+
   enzyme:  (EC 3.1.1)
   note: This enzyme catalyzes the removal of N-acetyl groups from selected N-acetyl-D-glucosamine units in the polysaccharide precursor of heparin and heparan sulfate. The deacetylation is followed by N-sulfation of the generated free amino groups. In mammals a bifunctional enzyme catalyzes both the deacetylation and the sulfation.; natural substrates, generic, protein
   ids: MetaCyc RXN-11557
Gene names in square brackets are Swiss-Prot proteins with that EC number.

Pathway: heparan sulfate biosynthesis (MetaCyc pathway; reactions matched in BKMS-react)